Left side:
- D-xylose [D-xylopyranose] (inside): CHEBI:53455; formula C5H10O5, charge 0; SMILES OC1OC[C@@H](O)[C@H](O)[C@H]1O
- H(+) [hydron] (inside): CHEBI:15378; formula H, charge 1; SMILES [H+]
Right side:
- D-xylose [D-xylopyranose] (outside): CHEBI:53455; formula C5H10O5, charge 0; SMILES OC1OC[C@@H](O)[C@H](O)[C@H]1O
- H(+) [hydron] (outside): CHEBI:15378; formula H, charge 1; SMILES [H+]
Reaction SMILES (left to right): OC1OC[C@@H](O)[C@H](O)[C@H]1O.[H+]>>OC1OC[C@@H](O)[C@H](O)[C@H]1O.[H+]
Status: approved, transport across a membrane, chemically balanced.

Enzymes curated in Swiss-Prot (3 proteins, 3 organisms):
- Escherichia coli (strain K12): xylE, D-xylose-proton symporter (P0AGF4; physiological direction right-to-left; experimental; PMID:23075985)
- Bacillus subtilis (strain 168): araE, Arabinose-proton symporter (P96710; physiological direction right-to-left; curator inference; PMID:9620981)
- Escherichia coli O157:H7: xylE, D-xylose-proton symporter (P0AGF5; physiological direction right-to-left; by similarity)

Literature: PMID:23075985

These participants make up RHEA:28959: D-xylose(in) + H(+)(in) = D-xylose(out) + H(+)(out)
Cross-references: EcoCyc TRANS-RXN-30; MetaCyc TRANS-RXN-30
